Metabolism of Terpenoids and Polyketides:Sesquiterpenoid and triterpenoid biosynthesis in an organism that the file does not name
Subsystem of OptFlux repository model iCY1106, a genome-scale metabolic model of an organism that the file does not name. It holds 3 reactions and 3 genes.

1. Squalene synthase (MAL0834), EC 2.5.1.21
   3 H+ + NADPH + 2 2-trans,6-trans-farnesyl diphosphate => 2 diphosphate + NADP+ + squalene  (cytoplasm)
   Genes: MA-067-312

2. squalene monooxygenase (MAL0835), EC 1.14.13.132
   H+ + NADPH + oxygen + squalene => H2O + NADP+ + (s)-2,3-epoxysqualene  (cytoplasm)
   Genes: MA-184-86

3. Lanosterol synthase (MAL0836), EC 5.4.99.7
   (s)-2,3-epoxysqualene => lanosterol  (cytoplasm)
   Genes: MA-210-65